Hypothetical craniofacial development pathway
Organism: Homo sapiens. WikiPathways WP3655.
Classified as: signaling pathway; cleft lip; signaling pathway pertinent to development

Hypothetical pathway linking cranio-facial development pathway (IRF6, TP63, TFAP2A, and TGFB3) to Rho signaling pathway through ARHGAP29 regulation. Authors of literature suspect that a decrease of ARHGAP29 concentration would result in more active form, Rho-GTP, which would down-regulate cranio-facial development genes. An implication of this active Rho-GTP may be the formation of cleft lip. This pathway is based on figure 4 from Leslie et al.

How the pathway is wired:
- TFAP2A -> IRF6
- IRF6 -| TP63
- IRF6 -> ARHGAP29
- TP63 -> IRF6
- TGFB3 -> IRF6
- TGFB3 -> RHOA
- [WNT signaling] -> RHOA
- RHOA:GTP complex => RHOA:GDP complex (catalysed by ARHGAP29)
- RHOA:GDP complex -> ([Cell migration], [EMT])
- RHOA:GDP complex => RHOA:GTP complex (catalysed by GEF (ARHGEF2))

Members (7): RHOA, ARHGAP29, IRF6, ARHGEF2, TFAP2A, TP63, TGFB3

Compounds: GTP, GDP

Linked pathways: Cell migration; WNT signaling; EMT
Notes on components:
- [Cell migration]: Identifier Not Found
- [WNT signaling]: WNT Not Specified
- [EMT]: Identifier Not Found
References:
- Leslie EJ et al. (2012) Expression and mutation analyses implicate ARHGAP29 as the etiologic gene for the cleft lip with or without cleft palate locus identified by genome-wide association on chromosome 1p22. Birth Defects Res A Clin Mol Teratol. PMID 23008150